MONOMER0-4141 (cpd29382) in ModelSEED biochemistry

Formed in:
- ATP + G7345-MONOMER <=> ADP + MONOMER0-4141 (rxn28739)
Consumed in:
- EG11285-MONOMER + MONOMER0-4141 <=> G7345-MONOMER + MONOMER0-4147 (rxn28740)